(+)-car-3-ene synthase
Rhea reaction RHEA:32539

Enzyme classification: EC 4.2.3.107, (+)-car-3-ene synthase
Equation: (2E)-geranyl diphosphate = (+)-car-3-ene + diphosphate
Left side:
- (2E)-geranyl diphosphate [geranyl diphosphate(3−)]: CHEBI:58057; formula C10H17O7P2, charge -3; SMILES CC(C)=CCC/C(C)=C/COP(=O)([O-])OP(=O)([O-])[O-]
Right side:
- (+)-car-3-ene: CHEBI:7; formula C10H16, charge 0; SMILES CC1=CC[C@@H]2[C@H](C1)C2(C)C
- diphosphate [diphosphate(3−)]: CHEBI:33019; formula HO7P2, charge -3; SMILES O=P([O-])([O-])OP(=O)([O-])O
Reaction SMILES (left to right): CC(C)=CCC/C(C)=C/COP(=O)([O-])OP(=O)([O-])[O-]>>[H][C@@]12CC=C(C)C[C@]1([H])C2(C)C.O=P([O-])([O-])OP(=O)([O-])O
Status: approved, chemically balanced.
Cross-references: MetaCyc RXN-8565; KEGG R09963

Enzymes curated in Swiss-Prot (9 proteins, 6 organisms):
- Picea abies (Norway spruce) (Picea excelsa): JF67, Carene synthase, chloroplastic (Q84SM8; experimental; PMID:12602896)
- Picea engelmannii x Picea glauca (Hybrid white spruce): TPS-3car1, (+)-3-carene synthase 1, chloroplastic (F2XF94; experimental; PMID:21385377)
- Picea sitchensis (Sitka spruce) (Pinus sitchensis): TPS-3car1, (+)-3-carene synthase 1, chloroplastic (F1CKI6; experimental; PMID:21323772); TPS-3car2, Carene synthase 2, chloroplastic (F1CKI8; experimental; PMID:21323772); TPS-3car3, Carene synthase 3, chloroplastic (F1CKI9; experimental; PMID:21323772)
- Pinus banksiana (Jack pine) (Pinus divaricata): TPS-(+)3car2, (+)-3-carene synthase 2, chloroplastic (R9QMR6; physiological direction left-to-right; experimental; PMID:23679205); TPS-(+)3car1, (+)-3-carene synthase 1, chloroplastic (R9QMW4; physiological direction left-to-right; experimental; PMID:23679205)
- Pinus contorta (Shore pine) (Lodgepole pine): TPS-(+)3car1, (+)-3-carene synthase 1, chloroplastic (R9QMW8; physiological direction left-to-right; experimental; PMID:23679205)
- Picea glauca (White spruce) (Pinus glauca): 3CAR, Carene synthase, chloroplastic (C7ASI9)

Literature: PMID:7625832, PMID:8373196, PMID:21323772, PMID:8307957, PMID:12602896, PMID:19656416
